Leu_leader regulon
Vibrio angustum S14, RegPrecise 3

Biological process: Branched-chain amino acid biosynthesis
Regulator family: RF00512
Regulog: Leu_leader - Vibrionales
Regulator type: RNA regulatory element
Size: 4 genes in 1 operons
Method: comparative genomics reconstruction; positions are relative to the first gene's start codon

Regulated operons:
Operon leuA-leuB-leuC-leuD
  Element: AAAAAACGTTTCTCT... at -188 (score 36.3)
  leuA (VAS14_08170): 2-isopropylmalate synthase (EC 2.3.3.13)
  leuB (VAS14_08175): 3-isopropylmalate dehydrogenase (EC 1.1.1.85)
  leuC (VAS14_08180): 3-isopropylmalate dehydratase large subunit (EC 4.2.1.33)
  leuD (VAS14_08185): 3-isopropylmalate dehydratase small subunit (EC 4.2.1.33)
